Transcription factor: MTA1 (metastasis associated 1)
Species: Homo sapiens
Database: OmniPath curated transcription factor targets

Targets, with the resources that list them (24):
- ALOX15 (arachidonate 15-lipoxygenase): CollecTRI, TRRUST; PMID 19198625
- BCAS3 (BCAS3 microtubule associated cell migration factor): CollecTRI, ExTRI, TRRUST; PMID 16617102
- BCL2L1 (BCL2 like 1): CollecTRI, TRRUST; PMID 11948399
- BMAL1 (basic helix-loop-helix ARNT like 1): CollecTRI, ExTRI, TRRUST; PMID 24089055
- BRCA1 (BRCA1 DNA repair associated): CollecTRI, ExTRI, NTNU.Curated, TRRUST; PMID 17922032
- CDH1 (cadherin 1): CollecTRI, ExTRI, GEREDB, SIGNOR, TRRUST; PMID 18719363, 24424621
- CDKN2A (cyclin dependent kinase inhibitor 2A): CollecTRI, ExTRI, TRRUST; PMID 21555589
- EGFR (epidermal growth factor receptor): CollecTRI, TRRUST; PMID 11948399
- EPHA2 (EPH receptor A2): CollecTRI, ExTRI, SIGNOR, TRRUST; PMID 22184117
- ESR1 (estrogen receptor 1): CollecTRI, ExTRI, GEREDB, TRRUST; PMID 11146623, 12527756, 15226262, 24413532
- HDAC1 (histone deacetylase 1): CollecTRI, GEREDB, TRRUST; PMID 16511565, 23791785
- ITGB3BP (integrin subunit beta 3 binding protein): CollecTRI, TRRUST; PMID 15254226
- MMP9 (matrix metallopeptidase 9): CollecTRI, ExTRI, TRRUST; PMID 12431981
- MNAT1 (MNAT1 component of CDK activating kinase): CollecTRI, TRRUST; PMID 12527756
- MTA3 (metastasis associated 1 family member 3): CollecTRI, GEREDB, IntAct, SIGNOR, TRRUST; PMID 18719363, 26028330
- MYC (MYC proto-oncogene, bHLH transcription factor): CollecTRI, TRRUST; PMID 12431981
- NOS2 (nitric oxide synthase 2): CollecTRI, ExTRI, TRRUST; PMID 20022949
- PTEN (phosphatase and tensin homolog): CollecTRI, ExTRI, TRRUST; PMID 22700976
- RNF144A (ring finger protein 144A): CollecTRI, ExTRI, TRRUST; PMID 22184113
- SMAD7 (SMAD family member 7): CollecTRI, ExTRI, TRRUST; PMID 22841502
- SNAI1 (snail family transcriptional repressor 1): CollecTRI, GEREDB, SIGNOR, TRRUST; PMID 18719363
- SNAI2 (snail family transcriptional repressor 2): CollecTRI, GEREDB, SIGNOR, TRRUST; PMID 18719363
- SUMO2 (small ubiquitin like modifier 2): CollecTRI, ExTRI, TRRUST; PMID 21965678
- TFF1 (trefoil factor 1): CollecTRI, TRRUST; PMID 12431981
